Pathway: putrescine biosynthesis via agmatine pathway
Organism: Salmonella dublin (strain CT_02021853)

Class: Amine and polyamine biosynthesis

Sub-pathway: putrescine from agmatine
Step 1 of 1: Agmatinase, gene speB (SeD_A3420), UniProt B5FUJ0, EC 3.5.3.11
  agmatine + H2O = urea + putrescine [RHEA:13929]
  Cofactors: Mn(2+)
  Function: Catalyzes the formation of putrescine from agmatine.
  Evidence for the pathway: by sequence model
